IL12A: innate immunity interactions
Curated in InnateDB. Organism: Homo sapiens.

- MIR21 physically associates IL12A (IL-12p35) (physical association; MIR21 RNA, IL12A RNA). split luciferase complementation, epithelial cell, embryonic kidney cell line, PMID 19342679